Automatic matches of the figure's words to Homo sapiens gene names (unchecked): SPP2, GPKOW, SGPP2, DEGS1, SS3, AMY1A, AMY1B, AMY1C, MYCBP, SMAD5-AS1

Caption: Analysis of sucrose starch synthesis metabolic pathway; data were normalized by z-score. Rectangles and circles represent DEGs and DAMs, respectively
Paper: Transcriptome and Metabolome Analyses Reveal the Regulatory Mechanism of TC1a in the Sucrose and Starch Synthesis Pathways in Arabidopsis thaliana. Wenjun Zhu, et al. Plants (Basel). 2024 Dec;13(23). PMC11644801, F9
Pathway figure: Analysis of sucrose starch synthesis metabolic pathway; data were normalized by z-score
